Cct4: innate immunity interactions
Curated in InnateDB. Organism: Mus musculus.

- Eed interacts with Cct4 (physical association). coimmunoprecipitation, stem cell, embryo, PMID 24457600; affinity chromatography technology, PMID 24457600